2-thio(3-iodobenzyl)-5-(1-pyridyl)-(1,3,4)oxadiazole
organism not stated, Comparative Toxicogenomics Database, MeSH C529548

2-thio(3-iodobenzyl)-5-(1-pyridyl)-(1,3,4)oxadiazole results in decreased activity of protein:
- GSK3B (PMID 23085120)
